Caption: Lipoprotein biosynthetic pathways with Lnt and Lit N-terminal tailoring. The first two steps of the lipoprotein biosynthetic pathway are highly conserved in all prokaryotes. Lgt catalyzes thioether bond formation using a glycerophospholipid donor, followed by proteolytic cleavage of the signal peptide by Lsp to make DA-LP. In E. coli and other Gram-negative bacteria, Lnt then transfers the sn-1 lipid from a glycerophospholipid to the α-amino position of a lipoprotein (top). Lit from E. faecalis and other Firmicutes is proposed to function as an O-to-N intramolecular transacylase (bottom), in which case [d5]-DA-LP substrate with ω-labeled acyl chains (labels colored red) should be retained in the lys0-LP product. IM, inner membrane.
Paper: Bacterial lyso-form lipoproteins are synthesized via an intramolecular acyl chain migration. Krista M. Armbruster, et al. J Biol Chem. 2020 Jul 24;295(30):10195-10211. PMC7383397, F1
Pathway figure: Bacterial lyso-form lipoproteins are synthesized via an intramolecular acyl chain migration
